Caption: Isoprenoid biosynthetic routes in plant cell: mevalonic pathway, in cytoplasm, and 2-C-methyl-d-erythritol-4-phosphate in plastids; isoprenoids synthesis from precursors (isopentenyl pyrophosphate and dimethylallyl pyrophosphate) occurs in cytoplasm.
Paper: Biological Activities of Essential Oils: From Plant Chemoecology to Traditional Healing Systems. Javad Sharifi-Rad, et al. Molecules. 2017 Jan;22(1):70. PMC6155610, F1
Pathway figure: Isoprenoid biosynthetic routes in plant cell: mevalonic pathway, in cytoplasm, and 2-C-methyl-d-erythritol-4-phosphate in plastids; isoprenoids synthesis from precursors (isopentenyl pyrophosphate and dimethylallyl pyrophosphate) occurs in cytoplasm
